# Chromaffin cells of the adrenal medulla
Organism: Homo sapiens
Source: UniProt tissue, tissue

Members (3):
- NPY, SLC18A1, SLC18A2